AzuR regulon
Escherichia coli K-12 MG1655, RegulonDB 14.5

Encoded by: azuR
Also called: AzuR
Regulator type: small RNA
Targets: 2 genes (0 activated, 2 repressed, 0 both)
Sequences: binding site in capitals, flanks in lower case

Regulated transcription units and genes:
- cadA: cadA, lysine decarboxylase 1
    repressor, site ccttttttacCTGGAGATATGACTATGAACGTTATTGCAATAttgaatcaca at 1.5 from the first gene; weak evidence (inferred from expression pattern; inferred from mutant phenotype). PMID 35239434
- galE: galE, UDP-glucose 4-epimerase
    repressor, site gtaatggatcTGGCGGACGGTCACGTCGTGGCGATGGaaaaactggc at 728.0 from the first gene; weak evidence (inferred from expression pattern; inferred from mutant phenotype). PMID 35239434
